# Artenimol (USAN/INN)
KEGG drug D07362

## Properties
- Formula: C15H24O5
- Exact mass: 284.1624
- Mol weight: 284.35

## Efficacy
- Antimalarial

## Classification
- Anatomical Therapeutic Chemical (ATC) classification > P ANTIPARASITIC PRODUCTS, INSECTICIDES AND REPELLENTS > P01 ANTIPROTOZOALS > P01B ANTIMALARIALS > P01BE Artemisinin and derivatives, plain > P01BE05 Artenimol
- Antimicrobials > Antiparasitics > Antmalarials > Artemisinin and derivatives

## Comment
- Artemisinin derivative
- ATC code: P01BE05

## Cross-references
- CAS: 71939-50-9
- PubChem: 51091699
- LigandBox: D07362
- J-GLOBAL: J839.378H
